Organism: Saccharomyces cerevisiae S288C
Source: YHTP2008, clusters from affinity purification and mass spectrometry

Subunits:
- APL2
- APL4
- APM1
- APM2
- APS1
- YFL034W

Related known complex: AP-1 complex

Complex: High-throughput cluster 66